Caption: (A) A transient to sustained switch. An adapting pathway based on saturable negative feedback (e.g., Model I) can produce transient or sustained signals in a dose-dependent fashion. Transient or sustained activation of a kinase (or transcription factor) results in the activation of a different subset of genes, thereby eliciting alternative responses. (B) The ability of this architecture to encode stimulus concentration as signal duration provides a mechanism for preventing cross-talk. The response on the left (RL) is initiated only when MAPK activation is sustained, whereas activation of the response on the right (RR) requires the MAPK activation to transiently exceed a threshold. The upstream adaptive system of the right pathway prevents inappropriate activation of RL by stimulus SR and regulates response LR by transforming the concentration of the stimulus SL into signal duration.
Paper: Mathematical and Computational Analysis of Adaptation via Feedback Inhibition in Signal Transduction Pathways. Marcelo Behar, et al. Biophys J. 2007 Aug 1;93(3):806-821. PMC1913166, F9
Pathway figure: A transient to sustained switch
